isobutylamine N-monooxygenase
Rhea reaction RHEA:49804

Enzyme classification: EC 1.14.14.30, isobutylamine N-monooxygenase
Equation: 2-methylpropan-1-amine + FMNH2 + O2 = N-(2-methylpropyl)hydroxylamine + FMN + H2O + 2 H(+)
Left side:
- 2-methylpropan-1-amine [2-methylpropanaminium]: CHEBI:57601; formula C4H12N, charge 1; SMILES CC(C)C[NH3+]
- FMNH2 [FMNH2(2−)]: CHEBI:57618; formula C17H21N4O9P, charge -2; SMILES Cc1cc2c(cc1C)N(C[C@H](O)[C@H](O)[C@H](O)COP(=O)([O-])[O-])c1[nH]c(=O)[nH]c(=O)c1N2
- O2 [dioxygen]: CHEBI:15379; formula O2, charge 0; SMILES O=O
Right side:
- N-(2-methylpropyl)hydroxylamine [N-hydroxy-2-methylpropanamine]: CHEBI:131928; formula C4H11NO, charge 0; SMILES CC(C)CNO
- FMN [FMN(3−)]: CHEBI:58210; formula C17H18N4O9P, charge -3; SMILES Cc1cc2nc3c(=O)[n-]c(=O)nc-3n(C[C@H](O)[C@H](O)[C@H](O)COP(=O)([O-])[O-])c2cc1C
- H2O [water]: CHEBI:15377; formula H2O, charge 0; SMILES O
- 2 x H(+) [hydron]: CHEBI:15378; formula H, charge 1; SMILES [H+]
Reaction SMILES (left to right): CC(C)C[NH3+].CC1=C(C)C=C2C(=C1)NC1=C(NC(=O)NC1=O)N2C[C@H](O)[C@H](O)[C@H](O)COP(=O)([O-])[O-].O=O>>CC(C)CNO.CC1=C(C)C=C2C(=C1)/N=C1/C(=O)[N-]C(=O)N=C1N2C[C@H](O)[C@H](O)[C@H](O)COP(=O)([O-])[O-].[H]O[H].[H+].[H+]
Status: approved, chemically balanced.
Cross-references: KEGG R11404

Enzymes curated in Swiss-Prot (1 proteins, 1 organisms):
- Streptomyces viridifaciens: vlmH, Isobutylamine N-hydroxylase (P96072; experimental; PMID:8990292, PMID:9056232)

Literature: PMID:9287340, PMID:9056232, PMID:8990292
